MNXR194675: reaction in the MetaNetX namespace

Reaction: 4 diphosphate + (2E,6E,10E,14E)-geranylfarnesyl diphosphate = dimethylallyl diphosphate + 4 isopentenyl diphosphate
Mass and charge balanced.
Compounds:
- diphosphate (MNXM11; chebi:33019), HO7P2, charge -3, SMILES [H]OP(=O)([O-])OP(=O)([O-])[O-]
- (2E,6E,10E,14E)-geranylfarnesyl diphosphate (MNXM732668; chebi:57907), C25H41O7P2, charge -3, SMILES CC(C)=CCC/C(C)=C/CC/C(C)=C/CC/C(C)=C/CC/C(C)=C/COP(=O)([O-])OP(=O)([O-])[O-]
- dimethylallyl diphosphate (MNXM132; chebi:57623), C5H9O7P2, charge -3, SMILES CC(C)=CCOP(=O)([O-])OP(=O)([O-])[O-]
- isopentenyl diphosphate (MNXM83; chebi:128769), C5H9O7P2, charge -3, SMILES C=C(C)CCOP(=O)([O-])OP(=O)([O-])[O-]

The same reaction in each source database:
- Rhea 66860: 4 isopentenyl diphosphate + dimethylallyl diphosphate = (2E,6E,10E,14E)-geranylfarnesyl diphosphate + 4 diphosphate
